Organism: Pseudomonas aeruginosa PAO1
Location: Cytoplasmic
General function: regulation of transcription, DNA-templated, negative regulation of siderophore biosynthetic process, regulation of superoxide dismutase activity, positive regulation of peroxidase activity, negative regulation of lyase activity
Specific function: sequence-specific DNA binding transcription factor activity, ferrous iron binding, transcription regulatory region DNA binding

Protein: ferric uptake regulation protein (fur, PA4764)